Arf3: innate immunity interactions
Curated in InnateDB. Organism: Mus musculus.

Eed interacts with Arf3 (physical association). coimmunoprecipitation, stem cell, embryo, PMID 24457600; affinity chromatography technology, PMID 24457600